Target: DAB2IP
Organism: Homo sapiens
Identifier: Q5VWQ8
Protein name: Disabled homolog 2-interacting protein

Regulation collected from pathway and interaction resources:
RIPK1 (Receptor-interacting serine/threonine-protein kinase 1) activates DAB2IP [ACSN, InnateDB, PhosphoSite, SIGNOR, iPTMnet, phosphoELM; PMID 17389591, 15310755, 27858941]
MAP3K5 (Mitogen-activated protein kinase kinase kinase 5) acts on DAB2IP [DOMINO, HINT, HPRD, InnateDB, PhosphoPoint, SPIKE; PMID 12813029, 15310755]
AKT1 (RAC-alpha serine/threonine-protein kinase) inhibits DAB2IP [SIGNOR, iPTMnet; PMID 27858941]
DAB2 (Disabled homolog 2) activates DAB2IP [SIGNOR; PMID 27858941]
FBXW7 (F-box/WD repeat-containing protein 7) inhibits DAB2IP [SIGNOR; PMID 27858941]
SKP2 (S-phase kinase-associated protein 2) inhibits DAB2IP [SIGNOR; PMID 27858941]
SMURF1 (E3 ubiquitin-protein ligase SMURF1) inhibits DAB2IP [SIGNOR; PMID 27858941]
TNFRSF1A (Tumor necrosis factor receptor superfamily member 1A) acts on DAB2IP [ACSN, InnateDB; PMID 15310755]
TRAF2 (TNF receptor-associated factor 2) activates DAB2IP [InnateDB, KEGG; PMID 15310755]
Signalling regulators without a cited paper, each activates DAB2IP: CD40LG, SCYL1, TNFRSF1B [KEGG]
Signalling regulators without a cited paper, each inhibits DAB2IP: EZH2 [Wang]
AR (Androgen receptor) regulates transcription of DAB2IP [HTRIdb; PMID 20610535]
EZH2 (Histone-lysine N-methyltransferase EZH2) represses transcription of DAB2IP [ExTRI, NTNU.Curated; PMID 15817459]
Transcription factors without a cited paper, each regulates transcription of DAB2IP: ERG [IntAct, ReMap, DoRothEA confidence B]
hsa-miR-328-5p targets the mRNA of DAB2IP [miRTarBase; PMID 31776329]
hsa-miR-338 targets the mRNA of DAB2IP [miRTarBase; PMID 18684991]
hsa-miR-431-5p targets the mRNA of DAB2IP [miRTarBase; PMID 31953039]
hsa-miR-92b-3p targets the mRNA of DAB2IP [miRTarBase; PMID 27430302]
Phosphorylation at Ser700 by RIPK1 [PhosphoSite, phosphoELM]
Phosphorylation at Ser728 by RIPK1 [PhosphoSite, SIGNOR; PMID 17389591, 27858941]
Phosphorylation at Ser971 by AKT1 [SIGNOR; PMID 27858941]
Binding partners, no direction known: CHMP4A [KEGG, SPIKE; PMID 17350572]

Intercellular roles and location: intracellular, plasma membrane, transmembrane
NetPath pathways: Tumor necrosis factor (TNF) alpha